PLAA: innate immunity interactions
Curated in InnateDB. Organism: Homo sapiens.

- RNF2 interacts with PLAA (physical association). anti bait coimmunoprecipitation, epithelial cell, prostate gland, PMID 24457600; affinity chromatography technology, PMID 24457600